LMBR1L
Organism: Homo sapiens
Protein name: Protein LMBR1L

Ligands in cell-cell communication lists:
LCN1 (Lipocalin-1): listed by CellTalkDB, Cellinker (via LIANA), ConnectomeDB2025, ICELLNET (via LIANA), ICELLNET v2, LIANA consensus, LRdb, NicheNet v2, OmniPath ligrecextra, Ramilowski 2015, connectomeDB2020, iTALK; secreted ligand; literature supported; PMID 11287427
SCGB1A1 (Uteroglobin): listed by Baccin 2019 (via LIANA), CellTalkDB, Cellinker (via LIANA), LIANA consensus, LRdb, NicheNet v2, OmniPath ligrecextra, Ramilowski 2015, iTALK; literature supported; PMID 16423471